IMP biosynthesis via de novo pathway in Streptococcus pyogenes serotype M28 (strain MGAS6180)

Class: Purine metabolism

Sub-pathway: 5-amino-1-(5-phospho-D-ribosyl)imidazole from N(2)-formyl-N(1)-(5-phospho-D-ribosyl)glycinamide
Step 2 of 2: Phosphoribosylformylglycinamidine cyclo-ligase, gene purM (M28_Spy0025), UniProt Q48VX3, EC 6.3.3.1
  2-formamido-N(1)-(5-O-phospho-beta-D-ribosyl)acetamidine + ATP = 5-amino-1-(5-phospho-beta-D-ribosyl)imidazole + ADP + phosphate + H(+) [RHEA:23032]
  Location: Cytoplasm
  Evidence for the pathway: by sequence model

Sub-pathway: 5-formamido-1-(5-phospho-D-ribosyl)imidazole-4-carboxamide from 5-amino-1-(5-phospho-D-ribosyl)imidazole-4-carboxamide (10-formyl THF route)
Step 1 of 1: Bifunctional purine biosynthesis protein PurH, gene purH (M28_Spy0027), UniProt Q48VY9, EC 2.1.2.3, 3.5.4.10
  (6R)-10-formyltetrahydrofolate + 5-amino-1-(5-phospho-beta-D-ribosyl)imidazole-4-carboxamide = 5-formamido-1-(5-phospho-D-ribosyl)imidazole-4-carboxamide + (6S)-5,6,7,8-tetrahydrofolate [RHEA:22192]
  IMP + H2O = 5-formamido-1-(5-phospho-D-ribosyl)imidazole-4-carboxamide [RHEA:18445]
  Evidence for the pathway: by sequence model

Sub-pathway: IMP from 5-formamido-1-(5-phospho-D-ribosyl)imidazole-4-carboxamide
Step 1 of 1: Bifunctional purine biosynthesis protein PurH, gene purH (M28_Spy0027), UniProt Q48VY9, EC 2.1.2.3, 3.5.4.10
  (6R)-10-formyltetrahydrofolate + 5-amino-1-(5-phospho-beta-D-ribosyl)imidazole-4-carboxamide = 5-formamido-1-(5-phospho-D-ribosyl)imidazole-4-carboxamide + (6S)-5,6,7,8-tetrahydrofolate [RHEA:22192]
  IMP + H2O = 5-formamido-1-(5-phospho-D-ribosyl)imidazole-4-carboxamide [RHEA:18445]
  Evidence for the pathway: by sequence model
